UDP-D-galactose + GM2 <=> UDP + GM1
KEGG reaction R05941

Equation
UDP-D-galactose + GM2 <=> UDP + GM1

Pathways
- Glycosphingolipid biosynthesis - ganglio series (map00604)
- Metabolic pathways (map01100)

Enzymes
- ganglioside galactosyltransferase (EC 2.4.1.62)

Orthologs
- ganglioside galactosyltransferase (B3GALT4, K00715): human B3GALT4

Comment
- Same as: R04631
